Pathway figure: Lithium’s autophagy regulation mechanism in various neuropsychiatric diseases
Paper: Lithium and Autophagy. Yumiko Motoi, et al. ACS Chem Neurosci. 2014 Jun 18;5(6):434-442. PMC4063500, Figure 2
Automatic matches of the figure's words to Homo sapiens gene names (unchecked): INS, GSK3B, MTOR

Caption: Lithium’s autophagy regulation mechanism in various neuropsychiatric diseases. Signaling pathways involved in the regulation of autophagy of lithium In the mTOR independent pathway, lithium inhibits GSK3β as well as IMPase. The activity of GSK3β is downregulated by phosphorylation on Ser9 residue, and conversely, phosphorylation on Tyr216 upregulates GSK3β activity. GSK3β inhibition resulted in an elevation of Bif-1 which interacted with beclin-1-VPS complex and induced autophagy. AMPK can affect GSK3β activity and is also upregulated by GSK3β. Under serum deprivation conditions, GSK3 activates TIP60 and stimulates ULK1. In nutrient-rich condition, mTOR suppresses the ULK1 (Atg1 homologue) complex under. Upon autophagy induction, the ULK1 complex (including ULK1, Atg13, FIP200, and Atg101) is activated and translocated to a certain domain of the endoplasmic reticulum (ER). In the ER, the ULK1 complex regulates the class III phosphatidyl inositol (PtdIns) 3-kinase complex (including Beclin 1, Atg14(L)/bakor, Vps15, Vps34, and Ambra 1). Abbreviations: IMPase, inositol monophosphatase; IP3, inositol 1,4,5-trisphosphate; PIP2, phosphatidylinositol 4,5-biphosphate; mTOR, mammalian target of rapamycin; GSK3β, glycogen synthase kinase-3β; TIP60, HIV-Tat interactive protein, 60 kDa; Bif-1, bax interacting factor 1; PS9, phosphorylation at Ser9; PY216, phosphorylation at Tyr216.
